Pathway: CTP biosynthesis via de novo pathway
Organism: Acidovorax ebreus (strain TPSY) (Diaphorobacter sp. (strain TPSY))

Class: Pyrimidine metabolism

Sub-pathway: CTP from UDP
Step 2 of 2: CTP synthase, gene pyrG (Dtpsy_0915), UniProt B9MEQ7, EC 6.3.4.2
  UTP + L-glutamine + ATP + H2O = CTP + L-glutamate + ADP + phosphate + 2 H(+) [RHEA:26426]
  L-glutamine + H2O = L-glutamate + NH4(+) [RHEA:15889]
  UTP + NH4(+) + ATP = CTP + ADP + phosphate + 2 H(+) [RHEA:16597]
  Regulation: Allosterically activated by GTP, when glutamine is the substrate; GTP has no effect on the reaction when ammonia is the substrate. The allosteric effector GTP functions by stabilizing the protein conformation that binds the tetrahedral intermediate(s) formed during glutamine hydrolysis. Inhibited by the product CTP, via allosteric rather than competitive inhibition.
  Evidence for the pathway: by sequence model
